sphing-4-enine 1-phosphate(in) + D-glucose(out) = sphing-4-enine 1-phosphate(out) + D-glucose(in)
Rhea reaction RHEA:87515

Left side:
- sphing-4-enine 1-phosphate [sphingosine 1-phosphate(1−)] (inside): CHEBI:60119; formula C18H37NO5P, charge -1; SMILES CCCCCCCCCCCCC/C=C/[C@@H](O)[C@@H]([NH3+])COP(=O)([O-])[O-]
- D-glucose [D-glucopyranose] (outside): CHEBI:4167; formula C6H12O6, charge 0; SMILES OC[C@H]1OC(O)[C@H](O)[C@@H](O)[C@@H]1O
Right side:
- sphing-4-enine 1-phosphate [sphingosine 1-phosphate(1−)] (outside): CHEBI:60119; formula C18H37NO5P, charge -1; SMILES CCCCCCCCCCCCC/C=C/[C@@H](O)[C@@H]([NH3+])COP(=O)([O-])[O-]
- D-glucose [D-glucopyranose] (inside): CHEBI:4167; formula C6H12O6, charge 0; SMILES OC[C@H]1OC(O)[C@H](O)[C@@H](O)[C@@H]1O
Status: approved, transport across a membrane, chemically balanced.

Literature: PMID:42009671
